MNXR112597: R09160

Reaction: NADH + H(+) + benzo[a]pyrene + O2 = benzo[a]pyrene-cis-7,8-dihydrodiol + NAD(+)
Mass and charge balanced.
Compounds:
- NADH (MNXM10; chebi:57945), C21H27N7O14P2, charge -2, SMILES NC(=O)C1=CN([C@@H]2O[C@H](COP(=O)([O-])OP(=O)([O-])OC[C@H]3O[C@@H](N4C=NC5=C4N=CN=C5N)[C@H](O)[C@@H]3O)[C@@H](O)[C@H]2O)C=CC1
- H(+) (MNXM1; mnx:PROTON), H, charge 1, SMILES [H+]
- benzo[a]pyrene (MNXM3216; chebi:29865), C20H12, charge 0, SMILES C1=CC2=CC3=C4C(=C2C=C1)C=CC1=C4C(=CC=C1)C=C3
- O2 (MNXM735438; chebi:15379), O2, charge 0, SMILES O=O
- benzo[a]pyrene-cis-7,8-dihydrodiol (MNXM4477; chebi:81626), C20H14O2, charge 0, SMILES O[C@@H]1C2=C(C=C[C@@H]1O)C1=CC=C3C=CC=C4C=CC(=C2)C1=C43
- NAD(+) (MNXM8; chebi:57540), C21H26N7O14P2, charge -1, SMILES NC(=O)C1=CC=C[N+]([C@@H]2O[C@H](COP(=O)([O-])OP(=O)([O-])OC[C@H]3O[C@@H](N4C=NC5=C4N=CN=C5N)[C@H](O)[C@@H]3O)[C@@H](O)[C@H]2O)=C1
EC numbers: 1.14.12.-

The same reaction in each source database:
- KEGG R09160: Benzo[a]pyrene + Oxygen + NADH + H+ <=> Benzo[a]pyrene-cis-7,8-dihydrodiol + NAD+
- ModelSEED rxn16022 (R09160): NADH + O2 + H+ + Benzpyrene = NAD + Benzo[a]pyrene-cis-7,8-dihydrodiol
